12 reactions in ModelSEED biochemistry, ordered through shared intermediates.

1. ATP:NAD+ 2'-phosphotransferase (rxn00077): ATP + NAD <=> NADP + ADP + H+. EC 2.7.1.23; dG'0 -2.0 +/- 0.0 kcal/mol (openTECR)
2. ATP:NADH 2'-phosphotransferase (rxn00078): ATP + NADH <=> NADPH + ADP + H+. EC 2.7.1.86; dG'0 -2.0 +/- 2.1 kcal/mol (dGPredictor)
3. Acetaldehyde:NADP+ oxidoreductase (rxn00507): H2O + NADP + Acetaldehyde => NADPH + Acetate + 2 H+. EC 1.2.1.3, 1.2.1.4, 1.2.1.5; dG'0 -9.8 +/- 0.4 kcal/mol (eQuilibrator)
4. D-glucose-6-phosphate:NADP+ 1-oxidoreductase (rxn00604): NADP + D-glucose-6-phosphate <=> NADPH + H+ + 6-phospho-D-glucono-1-5-lactone. EC 1.1.1.363, 1.1.1.49; dG'0 -1.0 +/- 1.1 kcal/mol (openTECR)
5. beta-D-Glucose-6-phosphate:NADP+ 1-oxoreductase (rxn01975): NADP + beta-D-Glucose 6-phosphate <=> NADPH + H+ + 6-phospho-D-glucono-1-5-lactone. EC 1.1.1.49; dG'0 -1.0 +/- 1.1 kcal/mol (openTECR)
6. dihydronicotinamide adenine dinucleotide-coenzyme Q reductase (rxn08975): NADH + H+ + Ubiquinone-8 => NAD + Ubiquinol-8. EC 1.6.5.2, 1.6.5.3, 1.6.5.9
7. Isocitrate:NADP+ oxidoreductase (decarboxylating) (rxn15022): NADP + D-threo-Isocitric acid <=> NADPH + CO2 + 2-Oxoglutarate. EC 1.1.1.42
8. aldehyde dehydrogenase (NADP+) (rxn19116): H2O + NADP + Aldehydes <=> NADPH + H+ + Carboxylates. EC 1.2.1.4
9. CoA-independent aldehyde dehydrogenase (rxn19121): H2O + NAD + Aldehydes <=> NADH + H+ + Carboxylates. EC 1.2.1.3
10. dihydronicotinamide adenine dinucleotide-coenzyme Q reductase (rxn20240): NADH + H+ + Ubiquinones <=> NAD + Ubiquinols. EC 1.6.5.-, 1.6.5.3, 1.6.5.9
11. dihydronicotinamide adenine dinucleotide-coenzyme Q reductase (rxn36772): NADH + H+ + Ubiquinone-9 => NAD + ubiquinol(9). EC 1.6.5.2, 1.6.5.3
12. dihydronicotinamide adenine dinucleotide-coenzyme Q reductase (rxn36773): NADH + H+ + Ubidecarenone => NAD + ubiquinol(10). EC 1.6.5.2, 1.6.5.3

The MetaCyc pathway above is superpathway NAD/NADP-NADH/NADPH interconversion (yeast).
Classes: NAD Metabolism; Cofactor, Prosthetic Group, Electron Carrier, and Vitamin Biosynthesis
Contains: NAD/NADP-NADH/NADPH cytosolic interconversion (yeast); NAD/NADP-NADH/NADPH mitochondrial interconversion (yeast)